O-phosphorylhomoserine (Saccharomyces cerevisiae): relations recorded in KEGG
These relations were computed from reaction records, so a cited paper may support only one of the underlying steps.

O-phosphorylhomoserine is used to produce L-selenocystathionine.
O-phosphorylhomoserine reacts with L-selenocysteine.